A biochemical reaction

Equation
Thiothece-474 + 2 Acceptor <=> Okenone + 2 Reduced acceptor

Compounds
- Acceptor (C00028)
- Reduced acceptor (C00030)
- Thiothece-474 (C16279, C41H58O2)
- Okenone (C16280, C41H54O2)

Substrate-product pairs
- Thiothece-474 / Okenone (RC02962)

Pathways
- Carotenoid biosynthesis (map00906)
- Metabolic pathways (map01100)
- Biosynthesis of secondary metabolites (map01110)

Modules
- Okenone biosynthesis, bacteria, lycopene => okenone (M01043)

The reaction described above: thiothece-474:acceptor oxidoreductase/methyltranferase (chi-ring forming)
KEGG reaction R07849

Enzymes
- carotenoid chi-ring synthase (EC 1.3.99.40)

Orthologs
- carotenoid chi-ring synthase (crtU, K25074)
